RIMS4 (regulating synaptic membrane exocytosis 4)
Signalling relations curated in SPIKE. Organism: Homo sapiens.

- Upstream: ATM regulates (effect not stated) RIMS4 by phosphorylation [Matsuoka 2007, PMID 17525332]